C8A: pathway-derived functional interactions
Reactome functional interaction network. Organism: Homo sapiens.

C8A is functionally linked, without direction, to [same complex, same reaction, shared input] C5, C6, C7, C9, CLU.
C8A is functionally linked, without direction, to [same complex, shared input] C8B, C8G, CD59, VTN.